Ligand: fianlimab
Type: antibody

Targets:
LAG3 (CD223) [LAG3] (antibody, binding; pKd 9.9; human; PMID 31395688)
LAG3 (CD223) [LAG3] (antibody, binding, selective; pKd 8.5; human; PMID 31395688)